4-Sulfobenzoate (cpd01511) in ModelSEED biochemistry

formula C7H4O5S, charge -2, mass 200.0; SMILES O=C([O-])c1ccc(S(=O)(=O)[O-])cc1; InChIKey HWAQOZGATRIYQG-UHFFFAOYSA-L

Synonyms: (-)O3S-C6H4-COO(-); 4-Sulfobenzoic acid; 4-sulfonatobenzoate; 4-sulphonatobenzoate

KEGG C02236; MetaCyc CPD-257; ChEBI 20476

Formed in:
- H2O + NAD + 4-Sulfobenzaldehyde => NADH + 2 H+ + 4-Sulfobenzoate (rxn03584, EC 1.2.1.62)
Consumed in:
- NADH + O2 + H+ + 4-Sulfobenzoate => NAD + Sulfite + Protocatechuate (rxn01197, EC 1.14.12.8)